WAPL (WAPL cohesin release factor)
Homo sapiens, PhosphoSitePlus regulatory sites

Protein type: DNA-binding
UniProt: Q7Z5K2

Modified sites with a known effect (1):
- T8 phosphorylation: MTSRFGKtYSRKGGN | function: molecular association, regulation | process: cell cycle regulation | protein binding: APRIN (disrupted) | PMID 29138236
